Organism: Homo sapiens

Complexes listed under this subunit:
1. [this subunit] x4, VEGFC x4 [PDB; PDB:2x1w, PDB:2x1x]
2. [this subunit] x2 [PDB; PDB:2meu, PDB:3cp9, PDB:2qu6, PDB:3b8r, PDB:2m59, PDB:3b8q, PDB:3cpc, PDB:5oyj]
3. FLT1_complex: FLT1, [this subunit] [CellChatDB, CellPhoneDB, ICELLNET; PMID 22828632, 11181169, 8806634]

Subunit: KDR